Curated chemical-gene interactions, Comparative Toxicogenomics Database
Organism: Danio rerio

Interactions in context:
- the compound binds to and results in decreased activity of KCNH2 protein (PMID 14678746)

Compound: Thioridazine (MeSH D013881)
